Myo-inositol degradation into acetyl-CoA in Rhizobium meliloti (strain 1021) (Ensifer meliloti) (Sinorhizobium meliloti)

Class: Polyol metabolism

Sub-pathway: acetyl-CoA from myo-inositol
Step 1 of 7: Inositol 2-dehydrogenase, gene idhA (RB1194), UniProt O68965, EC 1.1.1.18
  myo-inositol + NAD(+) = scyllo-inosose + NADH + H(+) [RHEA:16949]
